A mathematical model

Compartments: bioreactor (size 1)

Species
- Acetate: symbol ac_e; initial 1
- Acetaldehyde: symbol acald_e; initial 1
- 2-Oxoglutarate: symbol akg_e; initial 1
- CO2: symbol co2_e; initial 1
- Ethanol: symbol etoh_e; initial 1
- Formate: symbol for_e; initial 1
- D-Fructose: symbol fru_e; initial 1
- Fumarate: symbol fum_e; initial 1
- D-Glucose: symbol glc__D_e; initial 1
- L-Glutamine: symbol gln__L_e; initial 1
- L-Glutamate: symbol glu__L_e; initial 1
- H+: symbol h_e; initial 1
- H2O: symbol h2o_e; initial 1
- D-Lactate: symbol lac__D_e; initial 1
- L-Malate: symbol mal__L_e; initial 1
- Ammonium: symbol nh4_e; initial 1
- O2: symbol o2_e; initial 1
- Phosphate: symbol pi_e; initial 1
- Pyruvate: symbol pyr_e; initial 1
- Succinate: symbol succ_e; initial 1
- biomass: symbol X; initial 0.001

Rules and equations
- ub_EX_ac_e = ub_EX_ac_e_fba
- lb_EX_ac_e = max(lb_EX_ac_e_fba, (-bioreactor) * ac_e / dt)
- ub_EX_acald_e = ub_EX_acald_e_fba
- lb_EX_acald_e = max(lb_EX_acald_e_fba, (-bioreactor) * acald_e / dt)
- ub_EX_akg_e = ub_EX_akg_e_fba
- lb_EX_akg_e = max(lb_EX_akg_e_fba, (-bioreactor) * akg_e / dt)
- ub_EX_co2_e = ub_EX_co2_e_fba
- lb_EX_co2_e = max(lb_EX_co2_e_fba, (-bioreactor) * co2_e / dt)
- ub_EX_etoh_e = ub_EX_etoh_e_fba
- lb_EX_etoh_e = max(lb_EX_etoh_e_fba, (-bioreactor) * etoh_e / dt)
- ub_EX_for_e = ub_EX_for_e_fba
- lb_EX_for_e = max(lb_EX_for_e_fba, (-bioreactor) * for_e / dt)
- ub_EX_fru_e = ub_EX_fru_e_fba
- lb_EX_fru_e = max(lb_EX_fru_e_fba, (-bioreactor) * fru_e / dt)
- ub_EX_fum_e = ub_EX_fum_e_fba
- lb_EX_fum_e = max(lb_EX_fum_e_fba, (-bioreactor) * fum_e / dt)
- ub_EX_glc__D_e = ub_EX_glc__D_e_fba
- lb_EX_glc__D_e = max(lb_EX_glc__D_e_fba, (-bioreactor) * glc__D_e / dt)
- ub_EX_gln__L_e = ub_EX_gln__L_e_fba
- lb_EX_gln__L_e = max(lb_EX_gln__L_e_fba, (-bioreactor) * gln__L_e / dt)
- ub_EX_glu__L_e = ub_EX_glu__L_e_fba
- lb_EX_glu__L_e = max(lb_EX_glu__L_e_fba, (-bioreactor) * glu__L_e / dt)
- ub_EX_h_e = ub_EX_h_e_fba
- lb_EX_h_e = max(lb_EX_h_e_fba, (-bioreactor) * h_e / dt)
- ub_EX_h2o_e = ub_EX_h2o_e_fba
- lb_EX_h2o_e = max(lb_EX_h2o_e_fba, (-bioreactor) * h2o_e / dt)
- ub_EX_lac__D_e = ub_EX_lac__D_e_fba
- lb_EX_lac__D_e = max(lb_EX_lac__D_e_fba, (-bioreactor) * lac__D_e / dt)
- ub_EX_mal__L_e = ub_EX_mal__L_e_fba
- lb_EX_mal__L_e = max(lb_EX_mal__L_e_fba, (-bioreactor) * mal__L_e / dt)
- ub_EX_nh4_e = ub_EX_nh4_e_fba
- lb_EX_nh4_e = max(lb_EX_nh4_e_fba, (-bioreactor) * nh4_e / dt)
- ub_EX_o2_e = ub_EX_o2_e_fba
- lb_EX_o2_e = max(lb_EX_o2_e_fba, (-bioreactor) * o2_e / dt)
- ub_EX_pi_e = ub_EX_pi_e_fba
- lb_EX_pi_e = max(lb_EX_pi_e_fba, (-bioreactor) * pi_e / dt)
- ub_EX_pyr_e = ub_EX_pyr_e_fba
- lb_EX_pyr_e = max(lb_EX_pyr_e_fba, (-bioreactor) * pyr_e / dt)
- ub_EX_succ_e = ub_EX_succ_e_fba
- lb_EX_succ_e = max(lb_EX_succ_e_fba, (-bioreactor) * succ_e / dt)
- ub_EX_X = ub_EX_X_fba
- lb_EX_X = max(lb_EX_X_fba, (-X) / dt)

Functions
- max(x, y) = {x if x > y; otherwise y}
- min(x, y) = {x if x < y; otherwise y}

Parameters
dt = 0.1 3600*second; cf_X (biomass conversion factor) = 1 gram 10^-3 mole^-1; ub_EX_ac_e_fba = 1000 10^-3 mole 3600*second^-1; lb_EX_ac_e_fba = 0 10^-3 mole 3600*second^-1; ub_EX_acald_e_fba = 1000 10^-3 mole 3600*second^-1; lb_EX_acald_e_fba = 0 10^-3 mole 3600*second^-1; ub_EX_akg_e_fba = 1000 10^-3 mole 3600*second^-1; lb_EX_akg_e_fba = 0 10^-3 mole 3600*second^-1; ub_EX_co2_e_fba = 1000 10^-3 mole 3600*second^-1; lb_EX_co2_e_fba = -1000 10^-3 mole 3600*second^-1; ub_EX_etoh_e_fba = 1000 10^-3 mole 3600*second^-1; lb_EX_etoh_e_fba = 0 10^-3 mole 3600*second^-1
ub_EX_for_e_fba = 1000 10^-3 mole 3600*second^-1; lb_EX_for_e_fba = 0 10^-3 mole 3600*second^-1; ub_EX_fru_e_fba = 1000 10^-3 mole 3600*second^-1; lb_EX_fru_e_fba = 0 10^-3 mole 3600*second^-1; ub_EX_fum_e_fba = 1000 10^-3 mole 3600*second^-1; lb_EX_fum_e_fba = 0 10^-3 mole 3600*second^-1; ub_EX_glc__D_e_fba = 1000 10^-3 mole 3600*second^-1; lb_EX_glc__D_e_fba = -10 10^-3 mole 3600*second^-1; ub_EX_gln__L_e_fba = 1000 10^-3 mole 3600*second^-1; lb_EX_gln__L_e_fba = 0 10^-3 mole 3600*second^-1; ub_EX_glu__L_e_fba = 1000 10^-3 mole 3600*second^-1; lb_EX_glu__L_e_fba = 0 10^-3 mole 3600*second^-1
ub_EX_h_e_fba = 1000 10^-3 mole 3600*second^-1; lb_EX_h_e_fba = -1000 10^-3 mole 3600*second^-1; ub_EX_h2o_e_fba = 1000 10^-3 mole 3600*second^-1; lb_EX_h2o_e_fba = -1000 10^-3 mole 3600*second^-1; ub_EX_lac__D_e_fba = 1000 10^-3 mole 3600*second^-1; lb_EX_lac__D_e_fba = 0 10^-3 mole 3600*second^-1; ub_EX_mal__L_e_fba = 1000 10^-3 mole 3600*second^-1; lb_EX_mal__L_e_fba = 0 10^-3 mole 3600*second^-1; ub_EX_nh4_e_fba = 1000 10^-3 mole 3600*second^-1; lb_EX_nh4_e_fba = -1000 10^-3 mole 3600*second^-1; ub_EX_o2_e_fba = 1000 10^-3 mole 3600*second^-1; lb_EX_o2_e_fba = -1000 10^-3 mole 3600*second^-1
ub_EX_pi_e_fba = 1000 10^-3 mole 3600*second^-1; lb_EX_pi_e_fba = -1000 10^-3 mole 3600*second^-1; ub_EX_pyr_e_fba = 1000 10^-3 mole 3600*second^-1; lb_EX_pyr_e_fba = 0 10^-3 mole 3600*second^-1; ub_EX_succ_e_fba = 1000 10^-3 mole 3600*second^-1; lb_EX_succ_e_fba = 0 10^-3 mole 3600*second^-1; ub_EX_X_fba = 1000 10^-3 mole 3600*second^-1; lb_EX_X_fba = 0 10^-3 mole 3600*second^-1

This is ecoli (BOUNDS) (SBML model, repository matthiaskoenig/sbmlutils).



E.coli core DFBA model
Model version: 9
BOUNDS submodel
Submodel for dynamically calculating the flux bounds. The dynamically changing flux bounds are the input to the FBA model.
Description
This is a metabolism model of Escherichia coli str. K-12 substr. MG1655 in SBML format.
The content of this model has been carefully created in a manual research effort. This file has been exported from the software COBRApy and further processed with the JSBML-based ModelPolisher application.
Copyright © 2016 The Regents of the University of California.
Redistribution and use of any part of this model from BiGG Models knowledge-base, with or without modification, are permitted provided that the following conditions are met:
Redistributions of this SBML file must retain the above copyright notice, this list of conditions and the following disclaimer.
Redistributions in a different form must reproduce the above copyright notice, this list of conditions and the following disclaimer in the documentation and/or other materials provided with the distribution.
For specific licensing terms about this particular model and regulations of commercial use, see this model in BiGG Models knowledge-base.
References When using content from BiGG Models knowledge-base in your research works, please cite
King ZA, Lu JS, Dräger A, Miller PC, Federowicz S, Lerman JA, Ebrahim A, Palsson BO, and Lewis NE. (2015). BiGG Models: A platform for integrating, standardizing, and sharing genome-scale models. Nucl Acids Res. doi:10.1093/nar/gkv1049